Compound: Oxyanin B
KEGG compound C10116
Also called: Oxyayanin B

[Properties]
  Formula: C18H16O8
  Exact mass: 360.0845
  Mol weight: 360.31

[Classification]
  Lipids > PK  Polyketides > PK12 Flavonoids > PK1211 Flavones and Flavonols
  Phytochemical compounds > Flavonoids > Flavonoids > Flavonols

[Cross-references]
  CAS: 548-74-3
  PubChem: 12302
  LIPIDMAPS: LMPK12113001
  KNApSAcK: C00004696
  NIKKAJI: J11.569J
